MNXR118403: reaction in the MetaNetX namespace

Reaction: S-adenosyl-L-homocysteine (MNXM1102167) + H(+) (MNXM1) + 3,3'-O-dimethylmyricetin (MNXM42699) = S-adenosyl-L-methionine (MNXM1363767) + laricitrin (MNXM2389)
Mass and charge balanced.
Compounds:
- S-adenosyl-L-homocysteine (MNXM1102167; chebi:57856), C14H20N6O5S, charge 0, SMILES NC1=NC=NC2=C1N=CN2[C@@H]1O[C@H](CSCC[C@H]([NH3+])C(=O)[O-])[C@@H](O)[C@H]1O
- H(+) (MNXM1; mnx:PROTON), H, charge 1, SMILES [H+]
- 3,3'-O-dimethylmyricetin (MNXM42699; chebi:194066), C17H13O8, charge -1, SMILES COC1=C(O)C(O)=CC(C2=C(OC)C(=O)C3=C(C=C([O-])C=C3O)O2)=C1
- S-adenosyl-L-methionine (MNXM1363767; chebi:59789), C15H23N6O5S, charge 1, SMILES C[S+](CC[C@H]([NH3+])C(=O)[O-])C[C@H]1O[C@@H](N2C=NC3=C2N=CN=C3N)[C@H](O)[C@@H]1O
- laricitrin (MNXM2389; chebi:60006), C16H11O8, charge -1, SMILES COC1=C(O)C(O)=CC(C2=C([O-])C(=O)C3=C(C=C(O)C=C3O)O2)=C1
EC numbers: 2.1.1

The same reaction in each source database:
- MetaCyc RXN-13913: S-adenosyl-L-methionine + laricitrin => H+ + 3,3'-dimethylmyricetin + S-adenosyl-L-homocysteine
- Rhea 74779: laricitrin + S-adenosyl-L-methionine = 3,3'-O-dimethylmyricetin + S-adenosyl-L-homocysteine + H(+)
- ModelSEED rxn43287: S-Adenosyl-L-methionine + Laricitrin = S-Adenosyl-homocysteine + H+ + 3,3'-dimethylmyricetin
